Causal activity model. Organism: Homo sapiens.

1. hormone activity, enabled by CALCA [direct assay: PMID 35324283]
   input: CALCR [PMID 35324283]
   occurs in: extracellular region [PMID 18057382]
   part of: amylin receptor 2 signaling pathway [PMID 35324283]
   directly positively regulates (+) step 3 (CALCR calcitonin family receptor activity) [direct assay: PMID 32296767]
2. coreceptor activity, enabled by RAMP2 [direct assay: PMID 35324283]
   input: CALCR [PMID 35324283]
   occurs in: plasma membrane [PMID 9620797]
   part of: amylin receptor 2 signaling pathway (transports or maintains localisation of CALCRL) [PMID 35324283]
   directly positively regulates (+) step 3 (CALCR calcitonin family receptor activity) [direct assay: PMID 17916776]
3. calcitonin family receptor activity, enabled by CALCR [direct assay: PMID 35324283]
   input: GNAS [PMID 35324283]
   occurs in: plasma membrane [PMID 7588285]
   part of: adenylate cyclase-activating G protein-coupled receptor signaling pathway (part of amylin receptor 2 signaling pathway) [PMID 35324283]
   directly positively regulates (+) step 4 (GNAS G protein activity) [direct assay: PMID 37963465]
4. G protein activity, enabled by GNAS [direct assay: PMID 17110384]
   occurs in: cytoplasmic side of plasma membrane [PMID 12135370]
   part of: adenylate cyclase-activating G protein-coupled receptor signaling pathway [PMID 17110384]
   directly positively regulates (+) step 5 (ADCY6 adenylate cyclase activity) [direct assay: PMID 17110384]
5. adenylate cyclase activity, enabled by ADCY6 [direct assay: PMID 17916776, PMID 23842570]
   output: 3',5'-cyclic AMP [PMID 17916776, PMID 23842570]
   part of: adenylate cyclase-activating G protein-coupled receptor signaling pathway [PMID 17110384]

Gene products: ADCY6, CALCA, CALCR, CALCRL, GNAS, RAMP2

Model: Signaling by Calcitonin mediated by CALCA/CT ligand activating CALCR-RAMP2 (AMYR2) receptor complex (Human)